Class: catalytic receptor

Ligands:
- DDR1/2 inhibitor 5n (inhibitor, inhibition; pKd 7.1; human; PMID 30075624)
- RIPK3 inhibitor 18 (inhibitor, inhibition; pIC50 7.6; human)
- compound 20 [PMID: 23489211] (inhibitor, inhibition; pIC50 5.8; mouse; PMID 23489211)
- compound 66 [PMID: 19788238] (inhibitor, inhibition; pIC50 8.4; human; PMID 19788238)

Target: EPH receptor A8
Family: Type XIII RTKs: Ephrin receptor family
Genes: human EPHA8; mouse Epha8; rat Epha8